Relations of Homo sapiens FAM25EP in Comparative Toxicogenomics Database, through Pathway Commons

FAM25EP is affected by Arsenic [PMID 32525701].